A biochemical reaction

[Equation]
(S)-Dihydroorotate + Quinone <=> Orotate + Hydroquinone

[Compounds]
  Orotate (C00295, C5H4N2O4)
  (S)-Dihydroorotate (C00337, C5H6N2O4)
  Quinone (C15602)
  Hydroquinone (C15603)

[Substrate-product pairs]
  Orotate / (S)-Dihydroorotate (RC00051)

[Pathways]
  Pyrimidine metabolism (map00240)
  Metabolic pathways (map01100)
  Biosynthesis of cofactors (map01240)

[Modules]
  De novo pyrimidine biosynthesis, glutamine (+ PRPP) => UMP (M00051)

Name of this reaction: (S)-dihydroorotate:quinone oxidoreductase
KEGG reaction R01868

[Enzymes]
  1.3.99.12 Transferred to (EC 1.3.5.2)

[Orthologs]
  dihydroorotate dehydrogenase (DHODH, pyrD, K00254): human DHODH; Arabidopsis PYRD; E. coli pyrD

[Cross-references]
  RHEA: 18076 30190
